MNXR201482: reaction in the MetaNetX namespace

Reaction: hexadecanoyl-CoA + 2-(9Z-octadecenoyl)-sn-glycero-3-phosphoethanolamine = CoA + 1-hexadecanoyl-2-(9Z-octadecenoyl)-sn-glycero-3-phosphoethanolamine
Mass and charge balanced.
Compounds:
- hexadecanoyl-CoA (MNXM1106160; chebi:57379), C37H62N7O17P3S, charge -4, SMILES CCCCCCCCCCCCCCCC(=O)SCCNC(=O)CCNC(=O)[C@H](O)C(C)(C)COP(=O)([O-])OP(=O)([O-])OC[C@H]1O[C@@H](N2C=NC3=C2N=CN=C3N)[C@H](O)[C@@H]1OP(=O)([O-])[O-]
- 2-(9Z-octadecenoyl)-sn-glycero-3-phosphoethanolamine (MNXM1369649; chebi:76088), C23H46NO7P, charge 0, SMILES CCCCCCCC/C=C\CCCCCCCC(=O)O[C@H](CO)COP(=O)([O-])OCC[NH3+]
- CoA (MNXM727276; chebi:57287), C21H32N7O16P3S, charge -4, SMILES CC(C)(COP(=O)([O-])OP(=O)([O-])OC[C@H]1O[C@@H](N2C=NC3=C2N=CN=C3N)[C@H](O)[C@@H]1OP(=O)([O-])[O-])[C@@H](O)C(=O)NCCC(=O)NCCS
- 1-hexadecanoyl-2-(9Z-octadecenoyl)-sn-glycero-3-phosphoethanolamine (MNXM734218; chebi:73007), C39H76NO8P, charge 0, SMILES CCCCCCCC/C=C\CCCCCCCC(=O)O[C@H](COC(=O)CCCCCCCCCCCCCCC)COP(=O)([O-])OCC[NH3+]

The same reaction in each source database:
- Rhea 70591: 2-(9Z-octadecenoyl)-sn-glycero-3-phosphoethanolamine + hexadecanoyl-CoA = 1-hexadecanoyl-2-(9Z-octadecenoyl)-sn-glycero-3-phosphoethanolamine + CoA
